CGAS (cyclic GMP-AMP synthase)
Homo sapiens, PhosphoSitePlus regulatory sites

Protein type: EC 2.7.7.86
UniProt: Q8N884

Modified sites with a known effect (24):
- K47 acetylation: APEAALPkAGKFGPA | function: molecular association, regulation | process: transcription, induced | other binding: DNA (induced) | PMID 32817552
- K56 acetylation: GKFGPARkSGSRQKK | function: molecular association, regulation | process: transcription, induced | other binding: DNA (induced) | PMID 32817552
- K62 acetylation: RKSGSRQkKSAPDTQ | function: molecular association, regulation | process: transcription, induced | other binding: DNA (induced) | PMID 32817552
- K83 acetylation: ATGARAKkAPQRAQD | function: molecular association, regulation | process: transcription, induced | other binding: DNA (induced) | PMID 32817552
- R111 dimethylation: GLEPPAArEPALSRA | function: molecular association, regulation | protein binding: cGAS (disrupted) | other binding: DNA (disrupted) | note: inhibition of inteferon production and oligomerization of cGAS | PMID 37639603
- R124 dimethylation: RAGSCRQrGARCSTK | function: molecular association, regulation | other binding: DNA (disrupted) | PMID 33762328
- R133 dimethylation: ARCSTKPrPPPGPWD | process: transcription, inhibited; signaling pathway regulation | note: suppresses the cGAS/STING DNA sensing signaling | PMID 37193698
- K198 acetylation: DHLLLRLkCDSAFRG | process: transcription, induced | note: inducing cytokine expression | PMID 32345711
- Y214 phosphorylation: GLLNTGSyYEHVKIS | function: molecular association, regulation; enzymatic activity, induced | other binding: DNA (induced) | PMID 36252040
- Y215 phosphorylation: LLNTGSYyEHVKISA | domain Mab-21 | function: molecular association, regulation; enzymatic activity, inhibited; intracellular localization; enzymatic activity, induced | process: DNA repair, induced; chromatin organization, altered; DNA repair, inhibited | other binding: DNA (induced); DNA (disrupted) | PMID 30356214; 31544964; 36252040
- K231 sumoylation: NEFDVMFkLEVPRIQ | domain Mab-21 | function: protein stabilization | PMID 27637147
- Y248 phosphorylation: EYSNTRAyYFVKFKR | domain Mab-21 | process: carcinogenesis, altered; signaling pathway regulation | note: regulates the cGAS-cGAMP-STING signaling pathway | PMID 37166992
- S305 phosphorylation: MKRKRGGsPAVTLLI | domain Mab-21 | function: enzymatic activity, inhibited | process: apoptosis, inhibited | PMID 32345711; 32351706
- K347 ubiquitylation: IQNWLSAkVRKQLRL | domain Mab-21 | function: activity, induced; molecular association, regulation | process: transcription, induced | protein binding: cGAS (induced) | other binding: DNA (induced) | PMID 29426904
- K384 acetylation: LSFSHIEkEILNNHG | domain Mab-21 | function: enzymatic activity, inhibited; protein conformation; activity, inhibited | process: apoptosis, inhibited | PMID 30799039; 32345711; 33438687
- K384 ubiquitylation: LSFSHIEkEILNNHG | domain Mab-21 | function: protein degradation | process: autophagy, induced | PMID 36343628
- K384 sumoylation: LSFSHIEkEILNNHG | domain Mab-21 | function: enzymatic activity, inhibited | process: transcription, inhibited; signaling pathway regulation | other binding: DNA (disrupted) | note: regulation of STING signaling pathway | PMID 28095500
- K394 sumoylation: LNNHGKSkTCCENKE | function: enzymatic activity, inhibited | process: transcription, inhibited; signaling pathway regulation | other binding: DNA (disrupted) | note: regulation of STING signaling pathway | PMID 28095500
- K394 acetylation: LNNHGKSkTCCENKE | function: enzymatic activity, inhibited; protein conformation; activity, inhibited | PMID 30799039; 33438687
- K411 ubiquitylation: CCRKDCLkLMKYLLE | function: molecular association, regulation; enzymatic activity, inhibited | other binding: DNA (disrupted) | note: impairs cGAMP increased antiviral synthesis | PMID 35503863
- K414 acetylation: KDCLKLMkYLLEQLK | domain Mab-21_C | function: enzymatic activity, inhibited; protein conformation; activity, inhibited | process: apoptosis, inhibited | PMID 30799039; 32345711; 33438687
- K414 ubiquitylation: KDCLKLMkYLLEQLK | domain Mab-21_C | function: protein degradation; molecular association, regulation | process: autophagy, induced; signaling pathway regulation | protein binding: SQSTM1 (induced) | note: promotes type I-interferon signaling | PMID 27666593
- S435 phosphorylation: KHLDKFSsYHVKTAF | domain Mab-21_C | process: carcinogenesis, altered; transcription, induced | PMID 36574362
- K479 sumoylation: LQCLRTEkLENYFIP | domain Mab-21_C | function: activity, induced; protein stabilization | note: regulates the stability of activated cGas | PMID 27637147
